Type: protein
Organism: Homo sapiens

Curated causal relations that act on it:
1. AFDN (Afadin) up-regulates the activity of [this protein] by binding.
  Evidence (PMID 10545207; Homo sapiens): Rit and Rin were found to interact with the known Ras binding proteins RalGDS, Rlf, and AF-6/Canoe. These interactions were GTP and effector domain dependent and suggest that RalGDS, Rlf, and AF-6 are Rit and Rin effectors.
2. RALGDS (Ral guanine nucleotide dissociation stimulator) up-regulates the activity of [this protein] by binding.
  Evidence (PMID 10545207; Homo sapiens): Rit and Rin were found to interact with the known Ras binding proteins RalGDS, Rlf, and AF-6/Canoe. These interactions were GTP and effector domain dependent and suggest that RalGDS, Rlf, and AF-6 are Rit and Rin effectors.
3. RLF (Zinc finger protein Rlf) up-regulates the activity of [this protein] by binding.
  Evidence (PMID 10545207; Homo sapiens): Rit and Rin were found to interact with the known Ras binding proteins RalGDS, Rlf, and AF-6/Canoe. These interactions were GTP and effector domain dependent and suggest that RalGDS, Rlf, and AF-6 are Rit and Rin effectors.
4. ABL1 (Tyrosine-protein kinase ABL1) up-regulates [this protein] by phosphorylation.
  Evidence (PMID 9144171; Homo sapiens): We also report that the amino-terminal domain of [this protein] contains sequences that can mediate interactions with the abl tyrosine kinase and that [this protein] is itself tyrosine phosphorylated by c-abl.
5. ABL2 (Tyrosine-protein kinase ABL2) up-regulates the activity of [this protein] by phosphorylation.
  Evidence (PMID 15886098; Homo sapiens): These findings suggested that [this protein] is phosphorylated by both ABL1 and ABL2.
6. PRKD1 (Serine/threonine-protein kinase D1) down-regulates [this protein] by phosphorylation at Ser351 (RPLLRSMsAAFCSLL).
  Evidence (PMID 11784866; Homo sapiens): [this protein] also binds to 14-3-3 proteins through a sequence including serine 351. Mutation of this residue abolished the 14-3-3 binding capacity of [this protein] and led to more efficient blockade of ras-mediated transformation. The mutant protein, [this protein](s351a), showed a shift in localization to the plasma membrane. Serine 351 is a substrate for protein kinase d (pkd [also known as pkcmu]) in vitro and in vivo. These data suggest that the normal localization and function of [this protein], as well as its ability to compete with raf, are regulated in part by 14-3-3 binding, which in turn is controlled by pkd phosphorylation.
7. PRKD1 (Serine/threonine-protein kinase D1) acts, with unknown effect, on [this protein] by phosphorylation at Ser292 (QLLRRESsVGYRVPA), Ser351 (RPLLRSMsAAFCSLL).
  Evidence (PMID 21209314; Homo sapiens): Here, we report the identification of serine 292 in [this protein] as an in vivo pkd phosphorylation site. we demonstrate that phosphorylation at serine 292 controls [this protein]-mediated inhibition of cell migration by modulating the activation of abl kinases.
  Evidence (PMID 11784866; Homo sapiens): Serine 351 is a substrate for protein kinase d (pkd [also known as pkcmu]) in vitro and in vivo. These data suggest that the normal localization and function of [this protein], as well as its ability to compete with raf, are regulated in part by 14-3-3 binding, which in turn is controlled by pkd phosphorylation.

Regulated entity: RIN1
Identifier: Q13671
Protein name: Ras and Rab interactor 1